MNXR203985: reaction in the MetaNetX namespace

Reaction: 3-hydroxysebacic acid + CoA = 3-Hydroxy-Sebacoyl Coenzyme A + H(+) + H2O
Mass and charge balanced.
Compounds:
- 3-hydroxysebacic acid (MNXM1369246; chebi:89182), C10H18O5, charge 0, SMILES O=C(O)CCCCCCC(O)CC(=O)O
- CoA (MNXM727276; chebi:57287), C21H32N7O16P3S, charge -4, SMILES CC(C)(COP(=O)([O-])OP(=O)([O-])OC[C@H]1O[C@@H](N2C=NC3=C2N=CN=C3N)[C@H](O)[C@@H]1OP(=O)([O-])[O-])[C@@H](O)C(=O)NCCC(=O)NCCS
- 3-Hydroxy-Sebacoyl Coenzyme A (MNXM1560279; vmhM:3ohsebcoa), C31H47N7O20P3S, charge -5, SMILES CC(C)(COP(=O)(O)OP(=O)(O)OCC1OC(N2C=NC3=C(N)N=CN=C32)C(OP(=O)([O-])[O-])C1O)C(O)C([O-])=NCCC([O-])=NCCSC(=O)CC(O)CCCCCCC(=O)[O-]
- H(+) (MNXM1; mnx:PROTON), H, charge 1, SMILES [H+]
- H2O (WATER; mnx:WATER), H2O, charge 0, SMILES [H]O[H]

The same reaction in each source database:
- VMH 3OHSEBACx: Water + 3-Hydroxy-Sebacoyl Coenzyme A => h + Coenzyme A + 3-Hydroxy-Sebacic Acid
